Menaquinone biosynthesis in Pseudomonas putida (strain ATCC 700007 / DSM 6899 / JCM 31910 / BCRC 17059 / LMG 24140 / F1)

Class: Quinol/quinone metabolism

Sub-pathway: menaquinol from 1,4-dihydroxy-2-naphthoate
Step 2 of 2: Ubiquinone/menaquinone biosynthesis C-methyltransferase UbiE, gene ubiE (Pput_4885), UniProt A5WA45, EC 2.1.1.163, 2.1.1.201
  a 2-demethylmenaquinol + S-adenosyl-L-methionine = a menaquinol + S-adenosyl-L-homocysteine + H(+) [RHEA:42640]
  a 2-methoxy-6-(all-trans-polyprenyl)benzene-1,4-diol + S-adenosyl-L-methionine = a 5-methoxy-2-methyl-3-(all-trans-polyprenyl)benzene-1,4-diol + S-adenosyl-L-homocysteine + H(+) [RHEA:28286]
  Evidence for the pathway: by sequence model
